mir31 (ZFIN:ZDB-MIRNAG-090929-295)
GO-CAM causal activity model. Organism: Danio rerio.

Annotated activities:
- dre-mir-31 acts causally upstream of or within lymph vessel development [PMID 24122719]
- dre-mir-31 acts causally upstream of or within regeneration [PMID 25220904]